Kinetic measurements of one enzymatic reaction
Homo sapiens: phosphoglycerate kinase (EC 2.7.2.3), PGK1 (P00558). Source: Phosphorylation of pyrimidine L-deoxynucleoside analog diphosphates. Kinetics of phosphorylation and dephosphorylation of nucleoside analog diphosphates and triphosphates by 3-phosphoglycerate kinase (PMID 12080078).
  - forward direction; tissue Hep-G2 cell; rate law Michaelis-Menten; recombinant; pH 7.5, 37 °C; kcat 84.5 ± 3.8 s^-1, Km(2'-Fluoro-5-methyl-beta-L-arabinofuranosyluracil-diphosphate) 0.0006665 ± 4.07e-05 M, concentration(Glycerate 1,3-bisphosphate) 0.004 M
  - reverse direction; tissue Hep-G2 cell; rate law Michaelis-Menten; recombinant; pH 7.5, 37 °C; Km(2'-Fluoro-5-methyl-beta-L-arabinofuranosyluracil-triphosphate) 8.15e-05 ± 1.74e-05 M, concentration(Glycerate 3-phosphate) 0.004 M, kcat 0.005 ± 0.0005 s^-1
  - forward direction; tissue Hep-G2 cell; concentration(Glycerate 1,3-bisphosphate) 0.004 M, Km(2'-Fluoro-5-methyl-beta-L-arabinofuranosyluracil-diphosphate) 0.00124 ± 9e-05 M, kcat 59.9 ± 7.7 s^-1
  - forward direction; tissue Hep-G2 cell; concentration(Glycerate 1,3-bisphosphate) 0.004 M, Km(2'-Fluoro-5-methyl-beta-L-arabinofuranosyluracil-diphosphate) 0.0008727 ± 5.15e-05 M, kcat 0.2 ± 0.01 s^-1
  - forward direction; tissue Hep-G2 cell; Km(2'-Fluoro-5-methyl-beta-L-arabinofuranosyluracil-diphosphate) 0.0008247 ± 1.78e-05 M, concentration(Glycerate 1,3-bisphosphate) 0.004 M, kcat 3.4 ± 0.1 s^-1
  - forward direction; tissue Hep-G2 cell; Km(2'-Fluoro-5-methyl-beta-L-arabinofuranosyluracil-diphosphate) 0.0002674 ± 6.53e-05 M, concentration(Glycerate 1,3-bisphosphate) 0.004 M, kcat 0.02 ± 0.02 s^-1
  - forward direction; tissue Hep-G2 cell; concentration(Glycerate 1,3-bisphosphate) 0.004 M, kcat 0.2 ± 0.01 s^-1, Km(2'-Fluoro-5-methyl-beta-L-arabinofuranosyluracil-diphosphate) 0.00048 ± 7.92e-05 M
  - reverse direction; tissue Hep-G2 cell; concentration(Glycerate 1,3-bisphosphate) 0.004 M, Km(2'-Fluoro-5-methyl-beta-L-arabinofuranosyluracil-triphosphate) 0.0001345 ± 2.27e-05 M, kcat 0.005 ± 0.0005 s^-1
  - reverse direction; tissue Hep-G2 cell; concentration(Glycerate 1,3-bisphosphate) 0.004 M, Km(2'-Fluoro-5-methyl-beta-L-arabinofuranosyluracil-triphosphate) 6.77e-05 ± 2.6e-06 M, kcat 0.6 ± 0.06 s^-1
  - reverse direction; tissue Hep-G2 cell; concentration(Glycerate 1,3-bisphosphate) 0.004 M, Km(2'-Fluoro-5-methyl-beta-L-arabinofuranosyluracil-triphosphate) 0.0001234 ± 4.4e-06 M, kcat 0.005 ± 0.0006667 s^-1
  - reverse direction; tissue Hep-G2 cell; kcat 0.005 ± 0.0006667 s^-1, Km(2'-Fluoro-5-methyl-beta-L-arabinofuranosyluracil-triphosphate) 0.0001116 ± 3.36e-05 M, concentration(Glycerate 1,3-bisphosphate) 0.004 M

Reaction: Glycerate 1,3-bisphosphate + 2'-Fluoro-5-methyl-beta-L-arabinofuranosyluracil-diphosphate <-> Glycerate 3-phosphate + 2'-Fluoro-5-methyl-beta-L-arabinofuranosyluracil-triphosphate (SABIO-RK)